Prajmalium bitartrate (INN)
KEGG drug D08404
Also called: Neo gilurythmal (TN)

Properties:
  Formula: C23H33N2O2. C4H5O6
  Exact mass: 518.2628
  Mol weight: 518.60

Efficacy:
  Antiarrhythmic

Comment:
  Ajmaline derivative

Cross-references:
  CAS: 2589-47-1
  PubChem: 96025090
  LigandBox: D08404
  NIKKAJI: J342.826E
